Listeria monocytogenes 10403S: enzymatic reactions outside pathways, EC 6.1

Source: 10403s_RastCyc

Reactions:
- poly(ribitol phosphate) + D-alanine + ATP <=> H+ + O-D-Alanyl-poly(ribitol phosphate) + diphosphate + AMP (EC 6.1.1.13; 6.1.1.13-RXN)
   enzyme: D-alanine activation, encoded by dltA (LMRG_02073); evidence: computational
- H+ + tRNAsec + L-serine + ATP <=> an L-seryl-[tRNAsec] + diphosphate + AMP (EC 6.1.1.11; RXN0-2161)
   enzyme: Seryl-tRNA synthetase (EC 6.1.1.11), encoded by LMRG_01949
- a tRNAGlx + L-glutamate + ATP + H+ <=> an L-glutamyl-[tRNAGlx] + diphosphate + AMP (EC 6.1.1.24; 6.1.1.24-RXN)
   enzyme: Glutamyl-tRNA synthetase (EC 6.1.1.17) @ Glutamyl-tRNA(Gln) synthetase (EC 6.1.1.24), encoded by LMRG_02669
